Alpha-Mangostin suppressed melanogenesis in B16F10 murine melanoma cells through GSK3B and ERK signaling pathway
α-Mangostin suppressed melanogenesis in B16F10 murine melanoma cells through GSK3β and ERK signaling pathway. Siqi Zhou, et al. Biochem Biophys Rep. 2021 Jul;26:100949. PMC7900676, GA1

Figure.

Possible Homo sapiens genes, matched automatically to the figure's text: MAPK3, MAPK1, GSK3B, MITF
